# isopentenyladenosine-5'-diphosphate,NADPH---hemoprotein reductase:oxygen oxidoreductase (trans-zeatin-riboside-diphosphate-forming)
KEGG reaction R08054

## Equation
Isopentenyladenosine-5'-diphosphate + [Reduced NADPH---hemoprotein reductase] + Oxygen <=> trans-Zeatin riboside diphosphate + [Oxidized NADPH---hemoprotein reductase] + H2O

## Compounds
- H2O (C00001, H2O)
- Oxygen (C00007, O2)
- [Reduced NADPH---hemoprotein reductase] (C03024)
- [Oxidized NADPH---hemoprotein reductase] (C03161)
- Isopentenyladenosine-5'-diphosphate (C16426, C15H23N5O10P2)
- trans-Zeatin riboside diphosphate (C16429, C15H23N5O11P2)

## Substrate-product pairs
- Isopentenyladenosine-5'-diphosphate / trans-Zeatin riboside diphosphate (RC01137)

## Pathways
- Zeatin biosynthesis (map00908)

## Orthologs
- cytokinin trans-hydroxylase (CYP735A, K10717): Arabidopsis CYP735A2, CYP735A1

## Comment
- CYP735A
